irsogladine
Rattus norvegicus, Comparative Toxicogenomics Database, MeSH C041836

Interactions in context:
- irsogladine inhibits the reaction [Indomethacin results in increased activity of MPO protein] (PMID 18306037)
- irsogladine inhibits the reaction [Indomethacin results in increased expression of NOS2 mRNA] (PMID 18306037)
